# GDP:alpha-D-glucose 1-phosphate guanylyltransferase
KEGG reaction R09752

Equation:
GDP-glucose + Orthophosphate <=> D-Glucose 1-phosphate + GDP

Compounds:
- Orthophosphate (C00009, H3PO4)
- GDP (C00035, C10H15N5O11P2)
- D-Glucose 1-phosphate (C00103, C6H13O9P)
- GDP-glucose (C00394, C16H25N5O16P2)

Substrate-product pairs:
- D-Glucose 1-phosphate / GDP-glucose (RC00002)

Enzymes:
- GDP-D-glucose phosphorylase (EC 2.7.7.78)

Cross-references:
- RHEA: 30390
